# ITGA8-ITGB1 complex

Organism: Homo sapiens
Source: CORUM
Cell line: HISM cells
Purification: affinity chromatography technology
Reference: PMID 7559467

This integrin is receptor for tenascin, fibronectin, and vitronectin.

Subunits (2):
- ITGA8 (integrin subunit alpha 8): Integrin alpha-8
- ITGB1 (integrin subunit beta 1): Integrin beta-1

Synonyms: alpha8-beta1 integrin complex
Functions: protein binding; cell adhesion; integrin complex
